# T-box(Ile) regulon

Organism: Staphylococcus aureus subsp. aureus N315
Source: RegPrecise 3
Regulator type: RNA regulatory element
Size: 1 genes in 1 operons
Method: comparative genomics reconstruction; positions are relative to the first gene's start codon

Regulated operons:
Operon ileS
  Element: AATAAAGACAGACGC... at -214 (score 80.9)
  ileS (SA1036): Isoleucyl-tRNA synthetase (EC 6.1.1.5)

Biological process: Amino acid metabolism
Effector: Ile-tRNA
Regulator family: RF00230
Regulog: T-box(Ile) - Staphylococcaceae
